Interaction of JC virus (JCV) T-antigen with key growth regulatory pathways
INFECTION, INFLAMMATION, AND GASTROINTESTINAL CANCER. C R Boland, et al. Gut. 2005 Sep;54(9):1321-1331. PMC1774670, F2

Interaction of JC virus (JCV) T-antigen with key growth regulatory pathways. JCV large T-antigen (T-Ag) is believed to drive the oncogenic process of malignant transformation by associating with several cellular proteins. T-Ag has the capacity to interact with two tumour suppressor proteins that regulate cell cycle progression, pRb and p53. (A) Under normal physiological conditions, pRb is maintained in a hypophosphorylated state and sequesters the S phase specific transcription factor E2F-1, in a pRb:E2F-1 complex. On JCV infection, T-Ag binds to the pRb protein releasing E2F-1, permitting it to induce cellular proliferation by promoting transcription of S phase genes. E2F-1 induces p14ARF gene expression, which interferes with the activity of MDM2, a negative regulator of p53 protein. Consequently, p53 is stabilised, which would inhibit the cell cycle and promote apoptosis (see fig 6 for additional details). (B) T-Ag binds to and inactivates p53, which prevents inhibition of the cell cycle or apoptosis. (C) T-Ag binds to IRS-1, a key member of the IGF signalling pathway, leading to uncoupling of IGF-1R from IRS-1, and its translocation to the nucleus. In the nucleus, IRS-1 may be important in Rad51 trafficking and homologous recombination directed DNA repair. (D) Finally, T-Ag can be oncogenic by deregulating the Wnt signalling pathway. In normal cells, β-catenin levels are regulated by a multiprotein complex of GSK3β, Axin-1, and APC, which phosphorylate β-catenin and trigger its degradation. On JCV infection, T-Ag binds to β-catenin, leading to its stabilisation, and providing a nuclear localisation signal. Once in the nucleus, stabilised β-catenin complexes with transcription factors such as TCR/LEF, which stimulates the transcription of cell cycle regulatory genes, including c-myc and cyclin D1.

Automatic matches of the figure's words to Homo sapiens gene names (unchecked): CCND1, MDM2, CTNNB1, IRS1
